One subsystem of Canto-Encalada2022-FBA of simultaneous degradation of ammonia and pollutants (BioModels BIOMD0000001061), a genome-scale metabolic model of Nitrosomonas europaea: 289 reactions and 117 genes (part 1 of 3).
The model assigns no subsystems; reactions are grouped by the KEGG pathway of their KEGG reaction, so a group may be only a fragment of its pathway.

- O2 [periplasm] ⇌ O2 [cytosol]. O2 transport via diffusion (periplasm), spontaneous (no gene).
- O2 [extracellular space] ⇌ O2 [periplasm]. Oxygen transport via diffusion (extracellular to periplasm), no gene assigned.
- ATP [cytosol] + H2O [cytosol] + 1,4-alpha-D-glucan [periplasm] → ADP [cytosol] + H+ [cytosol] + Phosphate [cytosol] + 1,4-alpha-D-glucan [cytosol]. 1,4-alpha-D-glucan transport via ABC system (periplasm), encoded by ALW85_RS03045 and ALW85_RS05375.
- 2-dodecanoyl-sn-glycerol 3-phosphate [periplasm] → 2-dodecanoyl-sn-glycerol 3-phosphate [cytosol]. 2-Acyl-sn-glycero-3-phosphatidate (n-C12:0) transporter via facilitated diffusion (periplasm), encoded by ALW85_RS03155.
- 2-tetradecanoyl-sn-glycerol 3-phosphate [periplasm] → 2-tetradecanoyl-sn-glycerol 3-phosphate [cytosol]. 2-Acyl-sn-glycero-3-phosphatidate (n-C14:0) transporter via facilitated diffusion (periplasm), encoded by ALW85_RS03155.
- 2-tetradec-7-enoyl-sn-glycerol 3-phosphate [periplasm] → 2-tetradec-7-enoyl-sn-glycerol 3-phosphate [cytosol]. 2-Acyl-sn-glycero-3-phosphatidate (n-C14:1) transporter via facilitated diffusion (periplasm), encoded by ALW85_RS03155.
- 2-hexadecanoyl-sn-glycerol 3-phosphate [periplasm] → 2-hexadecanoyl-sn-glycerol 3-phosphate [cytosol]. 2-Acyl-sn-glycero-3-phosphatidate (n-C16:0) transporter via facilitated diffusion (periplasm), encoded by ALW85_RS03155.
- 2-hexadec-9-enoyl-sn-glycerol 3-phosphate [periplasm] → 2-hexadec-9-enoyl-sn-glycerol 3-phosphate [cytosol]. 2-Acyl-sn-glycero-3-phosphatidate (n-C16:1) transporter via facilitated diffusion (periplasm), encoded by ALW85_RS03155.
- 2-octadecanoyl-sn-glycerol 3-phosphate [periplasm] → 2-octadecanoyl-sn-glycerol 3-phosphate [cytosol]. 2-Acyl-sn-glycero-3-phosphatidate (n-C18:0) transporter via facilitated diffusion (periplasm), encoded by ALW85_RS03155.
- 2-octadec-11-enoyl-sn-glycerol 3-phosphate [periplasm] → 2-octadec-11-enoyl-sn-glycerol 3-phosphate [cytosol]. 2-Acyl-sn-glycero-3-phosphatidate (n-C18:1) transporter via facilitated diffusion (periplasm), encoded by ALW85_RS03155.
- 2-Acyl-sn-glycero-3-phosphoethanolamine (n-C12:0) [periplasm] → 2-Acyl-sn-glycero-3-phosphoethanolamine (n-C12:0) [cytosol]. 2-Acyl-sn-glycero-3-phosphoethanolamine (n-C12:0) transporter via facilitated diffusion (periplasm), encoded by ALW85_RS03155.
- 2-Acyl-sn-glycero-3-phosphoethanolamine (n-C14:0) [periplasm] → 2-Acyl-sn-glycero-3-phosphoethanolamine (n-C14:0) [cytosol]. 2-Acyl-sn-glycero-3-phosphoethanolamine (n-C14:0) transporter via facilitated diffusion (periplasm), encoded by ALW85_RS03155.
- 2-Acyl-sn-glycero-3-phosphoethanolamine (n-C14:1) [periplasm] → 2-Acyl-sn-glycero-3-phosphoethanolamine (n-C14:1) [cytosol]. 2-Acyl-sn-glycero-3-phosphoethanolamine (n-C14:1) transporter via facilitated diffusion (periplasm), encoded by ALW85_RS03155.
- 2-Acyl-sn-glycero-3-phosphoethanolamine (n-C16:0) [periplasm] → 2-Acyl-sn-glycero-3-phosphoethanolamine (n-C16:0) [cytosol]. 2-Acyl-sn-glycero-3-phosphoethanolamine (n-C16:0) transporter via facilitated diffusion (periplasm), encoded by ALW85_RS03155.
- 2-Acyl-sn-glycero-3-phosphoethanolamine (n-C16:1) [periplasm] → 2-Acyl-sn-glycero-3-phosphoethanolamine (n-C16:1) [cytosol]. 2-Acyl-sn-glycero-3-phosphoethanolamine (n-C16:1) transporter via facilitated diffusion (periplasm), encoded by ALW85_RS03155.
- 2-Acyl-sn-glycero-3-phosphoethanolamine (n-C18:0) [periplasm] → 2-Acyl-sn-glycero-3-phosphoethanolamine (n-C18:0) [cytosol]. 2-Acyl-sn-glycero-3-phosphoethanolamine (n-C18:0) transporter via facilitated diffusion (periplasm), encoded by ALW85_RS03155.
- 2-Acyl-sn-glycero-3-phosphoethanolamine (n-C18:1) [periplasm] → 2-Acyl-sn-glycero-3-phosphoethanolamine (n-C18:1) [cytosol]. 2-Acyl-sn-glycero-3-phosphoethanolamine (n-C18:1) transporter via facilitated diffusion (periplasm), encoded by ALW85_RS03155.
- 2-Acyl-sn-glycero-3-phosphoglycerol (n-C12:0) [periplasm] → 2-Acyl-sn-glycero-3-phosphoglycerol (n-C12:0) [cytosol]. 2-Acyl-sn-glycero-3-phosphoglycerol (n-C12:0) transporter via facilitated diffusion (periplasm), encoded by ALW85_RS03155.
- 2-Acyl-sn-glycero-3-phosphoglycerol (n-C14:0) [periplasm] → 2-Acyl-sn-glycero-3-phosphoglycerol (n-C14:0) [cytosol]. 2-Acyl-sn-glycero-3-phosphoglycerol (n-C14:0) transporter via facilitated diffusion (periplasm), encoded by ALW85_RS03155.
- 2-Acyl-sn-glycero-3-phosphoglycerol (n-C14:1) [periplasm] → 2-Acyl-sn-glycero-3-phosphoglycerol (n-C14:1) [cytosol]. 2-Acyl-sn-glycero-3-phosphoglycerol (n-C14:1) transporter via facilitated diffusion (periplasm), encoded by ALW85_RS03155.
- 2-Acyl-sn-glycero-3-phosphoglycerol (n-C16:0) [periplasm] → 2-Acyl-sn-glycero-3-phosphoglycerol (n-C16:0) [cytosol]. 2-Acyl-sn-glycero-3-phosphoglycerol (n-C16:0) transporter via facilitated diffusion (periplasm), encoded by ALW85_RS03155.
- 2-Acyl-sn-glycero-3-phosphoglycerol (n-C16:1) [periplasm] → 2-Acyl-sn-glycero-3-phosphoglycerol (n-C16:1) [cytosol]. 2-Acyl-sn-glycero-3-phosphoglycerol (n-C16:1) transporter via facilitated diffusion (periplasm), encoded by ALW85_RS03155.
- 2-Acyl-sn-glycero-3-phosphoglycerol (n-C18:0) [periplasm] → 2-Acyl-sn-glycero-3-phosphoglycerol (n-C18:0) [cytosol]. 2-Acyl-sn-glycero-3-phosphoglycerol (n-C18:0) transporter via facilitated diffusion (periplasm), encoded by ALW85_RS03155.
- 2-Acyl-sn-glycero-3-phosphoglycerol (n-C18:1) [periplasm] → 2-Acyl-sn-glycero-3-phosphoglycerol (n-C18:1) [cytosol]. 2-Acyl-sn-glycero-3-phosphoglycerol (n-C18:1) transporter via facilitated diffusion (periplasm), encoded by ALW85_RS03155.
- ATP [cytosol] + H2O [cytosol] + L-alanine-D-glutamate-meso-2,6-diaminoheptanedioate [periplasm] → ADP [cytosol] + H+ [cytosol] + Phosphate [cytosol] + L-alanine-D-glutamate-meso-2,6-diaminoheptanedioate [cytosol]. Tripeptide (LalaDgluMdap) transport via ABC system (periplasm), encoded by ALW85_RS12935.
- ATP [cytosol] + H2O [cytosol] + L-alanine-D-glutamate-meso-2,6-diaminoheptanedioate-D-alanine [periplasm] → ADP [cytosol] + H+ [cytosol] + Phosphate [cytosol] + L-alanine-D-glutamate-meso-2,6-diaminoheptanedioate-D-alanine [cytosol]. Tetrapeptide (LalaDgluMdapDala) transport via ABC system (periplasm), encoded by ALW85_RS12935.
- ATP [cytosol] + H2O [cytosol] + D-Alanyl-D-alanine [periplasm] → ADP [cytosol] + D-Alanyl-D-alanine [cytosol] + H+ [cytosol] + Phosphate [cytosol]. D-alanyl-D-alanine (DalaDala) transport via ABC system (periplasm), encoded by (ALW85_RS05975 and ALW85_RS12930) or ALW85_RS12935.
- ATP [cytosol] + H2O [cytosol] + L-Arginine [periplasm] → ADP [cytosol] + L-Arginine [cytosol] + H+ [cytosol] + Phosphate [cytosol]. L-arginine transport via ABC system (periplasm) (EC 3.6.3.21), encoded by ALW85_RS11725.
- 0.000202349 10-Formyltetrahydrofolate [cytosol] + 0.000202349 5-Methyltetrahydrofolate [cytosol] + 0.000253163 Acetyl-CoA [cytosol] + 0.000202349 Adenosylcobalamin [cytosol] + 0.381044 L-Alanine [cytosol] + 0.000202349 S-Adenosyl-L-methionine [cytosol] + 0.264721 L-Arginine [cytosol] + 0.148704 L-Asparagine [cytosol] + 0.218987 L-Aspartate [cytosol] + 46.7141 ATP [cytosol] + 1.81479e-06 Biotin [cytosol] + 0.00462589 Calcium [cytosol] + 0.000202349 Chorismate [cytosol] + 0.00462589 Chloride [cytosol] + 0.00242183 Cardiolipin (tetratetradecanoyl, n-C14:0) [cytosol] + 0.00731087 Cardiolipin (tetrahexadecanoyl, n-C16:0) [cytosol] + 0.0107054 Cardiolipin (tetrahexadec-9-enoyl, n-C16:1) [cytosol] + 0.000427382 Cardiolipin (tetraoctadec-11-enoyl, n-C18:1) [cytosol] + 0.000151535 CoA [cytosol] + 2.26848e-05 Co2+ [cytosol] + 0.0367349 CTP [cytosol] + 0.000629731 Copper [cytosol] + 0.0419466 L-Cysteine [cytosol] + 0.026466 DATP [cytosol] + 0.0118905 DCTP [cytosol] + 0.0118905 DGTP [cytosol] + 0.026466 DTTP [cytosol] + 0.000202349 FAD [cytosol] + 0.012542 Fe2+ [cytosol] + 0.177327 L-Glutamine [cytosol] + 0.246431 L-Glutamate [cytosol] + 0.29781 Glycine [cytosol] + 0.0591848 GTP [cytosol] + 42.656 H2O [cytosol] + 0.103064 L-Histidine [cytosol] + 0.263968 L-Isoleucine [cytosol] + 0.173475 Potassium [cytosol] + 0.438552 L-Leucine [cytosol] + 0.16992 L-Lysine [cytosol] + 2.81292e-05 Malonyl CoA [cytosol] + 0.100594 L-Methionine [cytosol] + 0.00770922 Magnesium [cytosol] + 0.000202349 5,10-Methylenetetrahydrofolate [cytosol] + 0.000614306 Manganese [cytosol] + 6.35176e-06 Molybdate [cytosol] + 0.00162151 NAD+ [cytosol] + 4.08327e-05 NADH [cytosol] + 0.000101628 NADP+ [cytosol] + 0.000303977 NADPH [cytosol] + 0.0115647 Ammonium [cytosol] + 0.0363366 Phosphatidylethanolamine (ditetradecanoyl, n-C14:0) [cytosol] + 0.109669 Phosphatidylethanolamine (dihexadecanoyl, n-C16:0) [cytosol] + 0.16059 Phosphatidylethanolamine (dihexadec-9enoyl, n-C16:1) [cytosol] + 0.00641527 Phosphatidylethanolamine (dioctadec-11-enoyl, n-C18:1) [cytosol] + 0.00872005 Phosphatidylglycerol (ditetradecanoyl, n-C14:0) [cytosol] + 0.026319 Phosphatidylglycerol (dihexadecanoyl, n-C16:0) [cytosol] + 0.0385406 Phosphatidylglycerol (dihexadec-9-enoyl, n-C16:1) [cytosol] + 0.00153894 Phosphatidylglycerol (dioctadec-11-enoyl, n-C18:1) [cytosol] + 0.161805 L-Phenylalanine [cytosol] + 0.190096 L-Proline [cytosol] + 0.000202349 Pyridoxal 5'-phosphate [cytosol] + 0.000202349 Riboflavin [cytosol] + 0.251259 L-Serine [cytosol] + 0.00385461 Sulfate [cytosol] + 0.0140038 Glycerol teichoic acid (n=25), unlinked, D-ala (specific CL) [cytosol] + 0.000202349 5,6,7,8-Tetrahydrofolate [cytosol] + 0.000202349 Thiamine diphosphate [cytosol] + 0.226998 L-Threonine [cytosol] + 0.0560822 L-Tryptophan [cytosol] + 0.117348 L-Tyrosine [cytosol] + 4.99067e-05 Undecaprenyl diphosphate [cytosol] + 0.0396513 UTP [cytosol] + 0.276297 L-Valine [cytosol] + 0.000302162 Zinc [cytosol] + 0.00585904 Two linked disacharide tetrapeptide murein units (uncrosslinked, middle of chain) [extracellular space] + 0.00593254 Two disacharide linked murein units, tetrapeptide corsslinked tetrapeptide (A2pm->D-ala) (middle of chain) [extracellular space] + 0.000732267 Three disacharide linked murein units (tetrapeptide crosslinked tetrapeptide (A2pm->D-ala) & tetrapeptide corsslinked tetrapeptide (A2pm->D-ala)) (middle of chain) [extracellular space] → 46.666 ADP [cytosol] + 46.666 H+ [cytosol] + 46.6618 Phosphate [cytosol] + 0.286968 Diphosphate [cytosol]. Nitrosomonas europaea biomass objective function (iGCxxx), no gene assigned.
- ADP [cytosol] + Phosphate [cytosol] + 4 H+ [periplasm] ⇌ ATP [cytosol] + 3 H+ [cytosol] + H2O [cytosol]. ATP synthase (four protons for one ATP) (periplasm) (EC 3.6.3.14), encoded by ALW85_RS01040 and ALW85_RS01045 and ALW85_RS01050 and ALW85_RS01055 and ALW85_RS01060 and ALW85_RS01065 and ALW85_RS01070 and ALW85_RS01075.
- ATP [cytosol] + H2O [cytosol] + Cys Gly [periplasm] → ADP [cytosol] + H+ [cytosol] + Phosphate [cytosol] + Cys Gly [cytosol]. L-Cysteinylglycine (Cys-Gly) transport via ABC system (periplasm), encoded by ALW85_RS05975 and ALW85_RS12935.
- ATP [cytosol] + H2O [cytosol] + Choline [periplasm] → ADP [cytosol] + H+ [cytosol] + Phosphate [cytosol] + Choline [cytosol]. Choline transport via ABC system (periplasm), encoded by ALW85_RS03035 or ALW85_RS05095.
- ATP [cytosol] + H2O [cytosol] + Core oligosaccharide lipid A [cytosol] → ADP [cytosol] + H+ [cytosol] + Phosphate [cytosol] + Core oligosaccharide lipid A [periplasm]. Core oligosaccharide lipid A transport via ABC system (periplasm), encoded by ALW85_RS12795.
- ATP [cytosol] + H2O [cytosol] + D-Carnitine [periplasm] → ADP [cytosol] + H+ [cytosol] + Phosphate [cytosol] + D-Carnitine [cytosol]. D-carnitine transport via ABC system (periplasm), encoded by ALW85_RS09740.
- H+ [periplasm] + D-Carnitine [periplasm] ⇌ H+ [cytosol] + D-Carnitine [cytosol]. D-carnitine outward transport (H+ antiport), encoded by ALW85_RS00550.
- ATP [cytosol] + H2O [cytosol] + L-Carnitine [periplasm] → ADP [cytosol] + H+ [cytosol] + Phosphate [cytosol] + L-Carnitine [cytosol]. L-carnitine transport via ABC system (periplasm), encoded by ALW85_RS09740.
- H+ [periplasm] + L-Carnitine [periplasm] ⇌ H+ [cytosol] + L-Carnitine [cytosol]. L-carnitine outward transport (H+ antiport), encoded by ALW85_RS00550.
- ATP [cytosol] + H2O [cytosol] + Crotonobetaine [periplasm] → ADP [cytosol] + H+ [cytosol] + Phosphate [cytosol] + Crotonobetaine [cytosol]. Crotonobetaine transport via ABC system (periplasm), encoded by ALW85_RS09740.
- H+ [periplasm] + Crotonobetaine [periplasm] ⇌ H+ [cytosol] + Crotonobetaine [cytosol]. Cronobetaine outward transport (H+ antiport), encoded by ALW85_RS00550.
- ATP [cytosol] + H2O [cytosol] + Cu+ [cytosol] → ADP [cytosol] + H+ [cytosol] + Phosphate [cytosol] + Cu+ [periplasm]. Copper (Cu +1) ABC transporter (periplasm) (EC 3.6.3.54), encoded by ALW85_RS06320.
- Cu+ [extracellular space] ⇌ Cu+ [periplasm]. Copper (Cu+1) transport via diffusion (extracellular to periplasm), encoded by ALW85_RS13290 or ALW85_RS05345.
- ATP [cytosol] + H2O [cytosol] + Sn-Glycero-3-phosphocholine [periplasm] → ADP [cytosol] + H+ [cytosol] + Phosphate [cytosol] + Sn-Glycero-3-phosphocholine [cytosol]. Sn-glycerol-3-phosphocholine transport via ABC system (periplasm), encoded by ALW85_RS09740.
- ATP [cytosol] + H2O [cytosol] + Sn-Glycero-3-phosphoethanolamine [periplasm] → ADP [cytosol] + H+ [cytosol] + Phosphate [cytosol] + Sn-Glycero-3-phosphoethanolamine [cytosol]. Sn-glycerol-3-phosphoethanolamine transport via ABC system (periplasm), encoded by ALW85_RS09740.
- ATP [cytosol] + H2O [cytosol] + Glycerophosphoglycerol [periplasm] → ADP [cytosol] + H+ [cytosol] + Phosphate [cytosol] + Glycerophosphoglycerol [cytosol]. Sn-glycerol-3-phosphoglycerol transport via ABC system (periplasm), encoded by ALW85_RS09740.
- ATP [cytosol] + H2O [cytosol] + Sn-Glycero-3-phospho-1-inositol [periplasm] → ADP [cytosol] + H+ [cytosol] + Phosphate [cytosol] + Sn-Glycero-3-phospho-1-inositol [cytosol]. Sn-glycerol-3-phosphoethanolamine transport via ABC system (periplasm), encoded by ALW85_RS09740.
- ATP [cytosol] + H2O [cytosol] + Glycerophosphoserine [periplasm] → ADP [cytosol] + H+ [cytosol] + Phosphate [cytosol] + Glycerophosphoserine [cytosol]. Sn-glycerol-3-phosphoserine transport via ABC system (periplasm), encoded by ALW85_RS09740.
- H2O [periplasm] + Ubiquinone-8 [cytosol] + D-Glucose [periplasm] → Ubiquinol-8 [cytosol] + H+ [periplasm] + D-Gluconate [periplasm]. Glucose dehydrogenase (ubiquinone-8 as acceptor) (periplasm), encoded by ALW85_RS10395.
- ATP [cytosol] + H2O [cytosol] + L-Glutamine [periplasm] → ADP [cytosol] + L-Glutamine [cytosol] + H+ [cytosol] + Phosphate [cytosol]. L-glutamine transport via ABC system (periplasm) (EC 3.6.3.21), encoded by ALW85_RS11725.
- ATP [cytosol] + H2O [cytosol] + Glycine betaine [periplasm] → ADP [cytosol] + Glycine betaine [cytosol] + H+ [cytosol] + Phosphate [cytosol]. Glycine betaine transport via ABC system (periplasm), encoded by ALW85_RS03035.
- ATP [cytosol] + H2O [cytosol] + Glycerol 2-phosphate [periplasm] → ADP [cytosol] + H+ [cytosol] + Phosphate [cytosol] + Glycerol 2-phosphate [cytosol]. Sn-Glycerol 2-phosphate transport via ABC system (periplasm), encoded by ALW85_RS09740.
- ATP [cytosol] + H2O [cytosol] + Glycerol 3-phosphate [periplasm] → ADP [cytosol] + Glycerol 3-phosphate [cytosol] + H+ [cytosol] + Phosphate [cytosol]. Sn-Glycerol 3-phosphate transport via ABC system (periplasm) (EC 3.6.3.20), encoded by ALW85_RS09740.
- H2O [extracellular space] ⇌ H2O [periplasm]. H2O transport via diffusion (extracellular to periplasm), encoded by ALW85_RS13290 or ALW85_RS05345.
- H+ [cytosol] + Indole [cytosol] → H+ [periplasm] + Indole [periplasm]. Indole transport via proton symport, irreversible (periplasm), encoded by ALW85_RS05780 and ALW85_RS05775.
- ATP [cytosol] + H2O [cytosol] + KDO(2)-lipid IV(A) [cytosol] → ADP [cytosol] + H+ [cytosol] + Phosphate [cytosol] + KDO(2)-lipid IV(A) [periplasm]. KDO(2)-lipid IV A transport via ABC system (periplasm), encoded by ALW85_RS12795.
- ATP [cytosol] + H2O [cytosol] + Cold adapted KDO(2)-lipid (A) [cytosol] → ADP [cytosol] + H+ [cytosol] + Phosphate [cytosol] + Cold adapted KDO(2)-lipid (A) [periplasm]. Lipid (cold) A transport via ABC system (periplasm), encoded by ALW85_RS12795.
- ATP [cytosol] + H2O [cytosol] + KDO(2)-lipid (A) [cytosol] → ADP [cytosol] + H+ [cytosol] + Phosphate [cytosol] + KDO(2)-lipid (A) [periplasm]. Lipid A transport via ABC system (periplasm), encoded by ALW85_RS12795.
- ATP [cytosol] + H2O [cytosol] + Maltohexaose [periplasm] → ADP [cytosol] + H+ [cytosol] + Maltohexaose [cytosol] + Phosphate [cytosol]. Maltohexaose transport via ABC system (periplasm), encoded by ALW85_RS03045 and ALW85_RS05375.
- ATP [cytosol] + H2O [cytosol] + Maltopentaose [periplasm] → ADP [cytosol] + H+ [cytosol] + Phosphate [cytosol] + Maltopentaose [cytosol]. Maltopentaose transport via ABC system (periplasm), encoded by ALW85_RS05375 and ALW85_RS03045.
- ATP [cytosol] + H2O [cytosol] + Maltotriose [periplasm] → ADP [cytosol] + H+ [cytosol] + Maltotriose [cytosol] + Phosphate [cytosol]. Maltotriose transport via ABC system (periplasm) (EC 3.6.3), encoded by ALW85_RS03045 and ALW85_RS05375.
- ATP [cytosol] + H2O [cytosol] + Maltotetraose [periplasm] → ADP [cytosol] + H+ [cytosol] + Phosphate [cytosol] + Maltotetraose [cytosol]. Maltotetraose transport via ABC system (periplasm) (EC 3.6.3), encoded by ALW85_RS05375 and ALW85_RS03045.
- ATP [cytosol] + H2O [cytosol] + Maltose [periplasm] → ADP [cytosol] + H+ [cytosol] + Maltose [cytosol] + Phosphate [cytosol]. Maltose transport via ABC system (periplasm) (EC 3.6.3.19), encoded by ALW85_RS05375 and ALW85_RS03045.
- ATP [cytosol] + H2O [cytosol] + D-Methionine [periplasm] → ADP [cytosol] + H+ [cytosol] + Phosphate [cytosol] + D-Methionine [cytosol]. D-methionine transport via ABC system (periplasm), encoded by ALW85_RS04330.
- ATP [cytosol] + H2O [cytosol] + L-Methionine [periplasm] → ADP [cytosol] + H+ [cytosol] + L-Methionine [cytosol] + Phosphate [cytosol]. L-methionine transport via ABC system (periplasm), encoded by ALW85_RS04330.
- 4 H+ [cytosol] + NADH [cytosol] + 2-Demethylmenaquinone 8 [cytosol] → 2-Demethylmenaquinol 8 [cytosol] + NAD+ [cytosol] + 3 H+ [periplasm]. NADH dehydrogenase (demethylmenaquinone-8 & 3 protons) (periplasm) (EC 1.6.5.3), encoded by ALW85_RS09185 and ALW85_RS09190 and ALW85_RS09195 and ALW85_RS09200 and ALW85_RS09205 and ALW85_RS09210 and ALW85_RS09215 and ALW85_RS09220 and ALW85_RS09225 and ALW85_RS09230 and ALW85_RS09235 and ALW85_RS09240 and ALW85_RS09245 and ALW85_RS09250.
- ATP [cytosol] + H2O [cytosol] + 1,2-didodecanoyl-sn-glycerol 3-phosphate [cytosol] → ADP [cytosol] + H+ [cytosol] + Phosphate [cytosol] + 1,2-didodecanoyl-sn-glycerol 3-phosphate [periplasm]. Phosphatidate transport via ABC system (n-C12:0, periplasm), encoded by ALW85_RS12795.
- ATP [cytosol] + H2O [cytosol] + 1,2-ditetradecanoyl-sn-glycerol 3-phosphate [cytosol] → ADP [cytosol] + H+ [cytosol] + Phosphate [cytosol] + 1,2-ditetradecanoyl-sn-glycerol 3-phosphate [periplasm]. Phosphatidate transport via ABC system (n-C14:0, periplasm), encoded by ALW85_RS12795.
- ATP [cytosol] + H2O [cytosol] + 1,2-ditetradec-7-enoyl-sn-glycerol 3-phosphate [cytosol] → ADP [cytosol] + H+ [cytosol] + Phosphate [cytosol] + 1,2-ditetradec-7-enoyl-sn-glycerol 3-phosphate [periplasm]. Phosphatidate transport via ABC system (n-C14:1, periplasm), encoded by ALW85_RS12795.
- ATP [cytosol] + H2O [cytosol] + 1,2-dihexadecanoyl-sn-glycerol 3-phosphate [cytosol] → ADP [cytosol] + H+ [cytosol] + Phosphate [cytosol] + 1,2-dihexadecanoyl-sn-glycerol 3-phosphate [periplasm]. Phosphatidate transport via ABC system (n-C16:0, periplasm), encoded by ALW85_RS12795.
- ATP [cytosol] + H2O [cytosol] + 1,2-dihexadec-9-enoyl-sn-glycerol 3-phosphate [cytosol] → ADP [cytosol] + H+ [cytosol] + Phosphate [cytosol] + 1,2-dihexadec-9-enoyl-sn-glycerol 3-phosphate [periplasm]. Phosphatidate transport via ABC system (n-C16:1, periplasm), encoded by ALW85_RS12795.
- ATP [cytosol] + H2O [cytosol] + 1,2-dioctadecanoyl-sn-glycerol 3-phosphate [cytosol] → ADP [cytosol] + H+ [cytosol] + Phosphate [cytosol] + 1,2-dioctadecanoyl-sn-glycerol 3-phosphate [periplasm]. Phosphatidate transport via ABC system (n-C18:0, periplasm), encoded by ALW85_RS12795.
- ATP [cytosol] + H2O [cytosol] + 1,2-dioctadec-11-enoyl-sn-glycerol 3-phosphate [cytosol] → ADP [cytosol] + H+ [cytosol] + Phosphate [cytosol] + 1,2-dioctadec-11-enoyl-sn-glycerol 3-phosphate [periplasm]. Phosphatidate transport via ABC system (n-C18:1, periplasm), encoded by ALW85_RS12795.
- ATP [cytosol] + H2O [cytosol] + Phosphatidylethanolamine (didodecanoyl, n-C12:0) [cytosol] → ADP [cytosol] + H+ [cytosol] + Phosphate [cytosol] + Phosphatidylethanolamine (didodecanoyl, n-C12:0) [periplasm]. Phosphatidylethanolamine transport via ABC system (n-C12:0, periplasm), encoded by ALW85_RS12795.
- ATP [cytosol] + H2O [cytosol] + Phosphatidylethanolamine (ditetradecanoyl, n-C14:0) [cytosol] → ADP [cytosol] + H+ [cytosol] + Phosphate [cytosol] + Phosphatidylethanolamine (ditetradecanoyl, n-C14:0) [periplasm]. Phosphatidylethanolamine transport via ABC system (n-C14:0, periplasm), encoded by ALW85_RS12795.
- ATP [cytosol] + H2O [cytosol] + Phosphatidylethanolamine (ditetradec-7-enoyl, n-C14:1) [cytosol] → ADP [cytosol] + H+ [cytosol] + Phosphate [cytosol] + Phosphatidylethanolamine (ditetradec-7-enoyl, n-C14:1) [periplasm]. Phosphatidylethanolamine transport via ABC system (n-C14:1, periplasm), encoded by ALW85_RS12795.
- ATP [cytosol] + H2O [cytosol] + Phosphatidylethanolamine (dihexadecanoyl, n-C16:0) [cytosol] → ADP [cytosol] + H+ [cytosol] + Phosphate [cytosol] + Phosphatidylethanolamine (dihexadecanoyl, n-C16:0) [periplasm]. Phosphatidylethanolamine transport via ABC system (n-C16:0, periplasm), encoded by ALW85_RS12795.
- ATP [cytosol] + H2O [cytosol] + Phosphatidylethanolamine (dihexadec-9enoyl, n-C16:1) [cytosol] → ADP [cytosol] + H+ [cytosol] + Phosphate [cytosol] + Phosphatidylethanolamine (dihexadec-9enoyl, n-C16:1) [periplasm]. Phosphatidylethanolamine transport via ABC system (n-C16:1, periplasm), encoded by ALW85_RS12795.

Subsystem: Transport reactions